Caption: Mechanisms of angioedema [, –]. A Histamine induced. Upon exposure to an allergen, it is taken up by antigen-presenting cells (e.g. dendritic cells) and proteolyzed to produce small peptides. These peptides are then presented with major histocompatibility (MHC) class II antigen as a complex on the cell surface and recognised by T-helper (Th) lymphocyte receptors. This leads to the activation of T cells and release of Th2 cytokines that promote the differentiation of B cells to plasma cells and the production of specific IgE antibodies that recognise the original antigen. These antibodies bind to high-affinity IgE receptor FcεRI on mast cells and persist for weeks, months or years. Upon re-exposure to the allergen, the allergenic peptide is recognised by these bound IgEs, activating the mast cells to release bioactive mediators such as histamine. Binding of histamine on selective receptors of the vascular endothelium causes vasodilation and increased permeability. Mast cells can also be activated and triggered to produce histamine mediators through non-IgE-mediated response. B Bradykinin-induced. The contact pathway is initiated when factor XII (or Hageman factor) binds to damaged tissue and converts to factor XIIa, which then converts prekallikrein to plasma kallikrein. Finally, kallikrein cleaves HMWK to form bradykinin, which binds B2 receptors on the vascular endothelium, triggering vasodilation and increased permeability. Plasmin from the fibrinolytic system can convert factor XII into factor XIIa, accelerating the bradykinin production from HMWK. Multiple biological and pharmacological inhibitors can be used to treat bradykinin-induced angioedema. C1-INH can act on multiple stages of the contact and fibrinolytic system to inhibit the production of bradykinin. Ecallantide is a kallikrein inhibitor that blocks the cleavage of HMWK into bradykinin, and icatibant is an antagonist that prevents bradykinin from binding to its receptor
Paper: Bradykinin-induced angioedema in the emergency department. Jacques Hébert, et al. Int J Emerg Med. 2022;15:15. PMC8966254, F1
Pathway figure: Bradykinin-induced angioedema in the emergency department
